MNXR155034: (6Z,9Z,12Z,15Z)-hexadecatetrenoyl-l-carnitine:carnitine antiport (Cytosol to mitochondira)

Reaction: (6Z,9Z,12Z,15Z)-hexadecatetrenoyl-l-carnitine [side 1] + (R)-carnitine [side 2] = (6Z,9Z,12Z,15Z)-hexadecatetrenoyl-l-carnitine [side 2] + (R)-carnitine [side 1]
Mass and charge balanced. Transport between compartments.

The same reaction in each source database:
- BiGG CARN1646Z9Z12Z15Zt_m ((6Z,9Z,12Z,15Z)-hexadecatetrenoyl-l-carnitine:carnitine antiport (Cytosol to mitochondira)): L-Carnitine [cytosol] + (6Z,9Z,12Z,15Z)-hexadecatetrenoyl-l-carnitine [mitochondrion] = L-Carnitine [mitochondrion] + (6Z,9Z,12Z,15Z)-hexadecatetrenoyl-l-carnitine [cytosol]
